Pathway figure: Bindarit Reduces Bone Loss in Ovariectomized Mice by Inhibiting CCL2 and CCL7 Expression via the NF‐KB Signaling Pathway
Paper: Bindarit Reduces Bone Loss in Ovariectomized Mice by Inhibiting CCL2 and CCL7 Expression via the NF‐κB Signaling Pathway. Shi‐guo Yuan, et al. Orthop Surg. 2022 Jun;14(6):1203-1216. PMC9163972, F1

Caption: Detailed illustration of the experiment. (A) BMMs were collected from women and analyzed using RNA‐seq to examine the expression of CCL2 and CCL7. (B) CCL2 and CCL7 protein and mRNA levels were examined in aged and young mice, and OVX mice were treated with E2 and Bnd to examine their effects on bone loss and bone turnover. (C) BMMs and osteoblasts were extracted from mice and treated with Bnd during differentiation.
